microRNA: hsa-miR-30b-3p
Species: Homo sapiens
Database: DIANA-TarBase

Experimentally supported targets (114):
ACVR2B, ADAR, AGO2, AHNAK, AP1M1, ARF5, ARL5B, ARPC4, ATAD2, ATG9B, ATRN, AVL9, AXL, BCL6, BSG, BTG2, C11orf24, C1R, C8orf58, CACFD1, CCDC6, CCND2, CD274, CDKN1A, CHD6,
CKAP2, CLDN11, CLIC1, CS, DAB2, DCUN1D3, EIF3A, EIF4E2, EIF4EBP2, ERCC5, GARS1, GSK3B, HCFC1, HNRNPUL2, ICAM1, ILKAP, IPCEF1, JARID2, KAT7, KCTD21, KLHL28, KMT2C, LACTB2, LAMB2, LARP1,
LYRM2, MBNL3, MCL1, MCM4, METAP2, MYO1D, NDUFAF4, NFE2L1, NPAS2, NUCKS1, NUMB, OAS2, PACS1, PCBD1, PCM1, PGD, PHF12, PLCXD1, PLP2, POU2F1, PRRC1, PTPN1, PUS1, RAD54L2, RAPGEF2,
RGS4, RNF111, RPL19, RTTN, SAMD4A, SEC24B, SEL1L, SHOC2, SLC26A11, SMG1, SNRNP200, SOCS1, SOD2, SON, SRF, SRPRA, TAB2, TBL2, TGIF2, TIFA, TMED4, TMED9, TNRC18, TOX4, TUBA1B,
TUBB2A, UBN1, UGP2, USP22, UTP4, VMA21, YIPF4, ZC3H12A, ZCCHC24, ZNF217, ZNF292, ZNF438, ZNF516, ZNF639
